# References for The Endoplasmic Reticulum Fusion GTPase, Atlastin (Atlastin) Family (TC 1.N.5)

Chen, Y., K. Zhao, H. Chen, L. Wang, S. Yan, L. Guo, J. Liu, H. Li, D. Li, W. Zhang, X. Duan, X. Liu, X. Cao, and X. Gao. (2024). Bioinformatics and Expression Analyses of the Gene Subfamily in Wheat ( L.). Int J Mol Sci 25:.
Hu, J. and T.A. Rapoport. (2016). Fusion of the endoplasmic reticulum by membrane-bound GTPases. Semin Cell Dev Biol 60: 105-111.
Hu, J., Y. Shibata, P.P. Zhu, C. Voss, N. Rismanchi, W.A. Prinz, T.A. Rapoport, and C. Blackstone. (2009). A class of dynamin-like GTPases involved in the generation of the tubular ER network. Cell 138: 549-561.
Lee, M., S.K. Paik, M.J. Lee, Y.J. Kim, S. Kim, M. Nahm, S.J. Oh, H.M. Kim, J. Yim, C.J. Lee, Y.C. Bae, and S. Lee. (2009). Drosophila Atlastin regulates the stability of muscle microtubules and is required for synapse development. Dev Biol 330: 250-262.
Lee, M., Y. Moon, S. Lee, C. Lee, and Y. Jun. (2019). Ergosterol interacts with Sey1p to promote atlastin-mediated endoplasmic reticulum membrane fusion in Saccharomyces cerevisiae. FASEB J. 33: 3590-3600.
McNew, J.A., H. Sondermann, T. Lee, M. Stern, and F. Brandizzi. (2013). GTP-dependent membrane fusion. Annu. Rev. Cell Dev. Biol. 29: 529-550.
Orso, G., D. Pendin, S. Liu, J. Tosetto, T.J. Moss, J.E. Faust, M. Micaroni, A. Egorova, A. Martinuzzi, J.A. McNew, and A. Daga. (2009). Homotypic fusion of ER membranes requires the dynamin-like GTPase atlastin. Nature 460: 978-983.
Wisesa, S., Y. Yamamoto, and T. Sakisaka. (2019). TMCC3 localizes at the three-way junctions for the proper tubular network of the endoplasmic reticulum. Biochem. J. 476: 3241-3260.